AHRR (aryl hydrocarbon receptor repressor)
Homo sapiens, OmniPath curated transcription factor targets

Targets, with the resources that list them (1):
- POU2F3 (POU class 2 homeobox 3): KEGG
